Organism: Pseudomonas aeruginosa PAO1
Location: Cytoplasmic
General function: negative regulation of positive chemotaxis, negative regulation of chemotaxis

Gene Ontology
Process: negative regulation of positive chemotaxis; negative regulation of chemotaxis

Protein: phosphate uptake regulatory protein PhoU (phoU, PA5365)